Organism: Homo sapiens
Category: Metabolic

Compounds and other labels in the diagram:
Norethindrone

Pathway: Norethindrone Drug Metabolism Pathway (SMP0145334, PW147002)